Relationship between individual genes composing the ‘blood vessel development’ ontology group
Vascular restenosis in coronary artery bypass grafting might be associated with VEGF-C/VEGFR-3 signaling pathway. Zuzanna Podemska-Jedrzejczak, et al. Heart Vessels. 2018;33(9):1106-1120. PMC6096743, F5

Relationship between individual genes composing the ‘blood vessel development’ ontology group. Diagram is based on searches of scientific article databases, experimental data, and data concerning gene expression and gene location. The thickness of the lines in the graph reflects the degree of gene co-expression as presented in the summaries of scientific publications

Automatic matches of the figure's words to Homo sapiens gene names (unchecked): NR2F2, CAV3, SCG2, LAMA4, FLT4, ROBO4, VEGFC, EMCN, THBS1, CDH5, CXCL12, S1PR1, PLXDC1, CD44, TGFBR3, ELK3, MEOX2, PRRX1, EGFL7, THY1, GJC1, ECSCR, TNFAIP2
